Automatic matches of the figure's words to Homo sapiens gene names (unchecked): AQP9, C3, GNLY, NLRC4, DLEU1, STEAP4, PROK2, SLC43A2, TNF, CST7, NLRP1, SASH3, OLFML2B, CD86, CD80, IGK, RAB37, CD48, KRT23, NFAM1

Caption: The network is associated with hematological system development and function, cancer and cellular movement. Up-regulated genes in our study are marked in green colour; the colour intensity of the nodes indicates the degree of up-regulation. Transcripts in grey were not differentially expressed. Genes are represented as nodes, and the biological relationship between two nodes is represented as a line: the plain line indicates direct interaction, the dashed line indicates indirect interaction; the line without arrowhead indicates binding only, the line finishing with a vertical line indicates inhibition; the line with an arrowhead indicates ‘acts on’.
Paper: Transcriptomic Analysis and Meta-Analysis of Human Granulosa and Cumulus Cells. Tanja Burnik Papler, et al. PLoS One. 2015;10(8):e0136473. PMC4552299, Fig 2
Pathway figure: Transcriptomic Analysis and Meta-Analysis of Human Granulosa and Cumulus Cells
